Organism: Janthinobacterium sp. (strain Marseille) (Minibacterium massiliensis)

Sub-pathway: L-glutamate 5-semialdehyde from L-glutamate
Step 1 of 2: Glutamate 5-kinase, gene proB (mma_2991), UniProt A6T2D4, EC 2.7.2.11
  L-glutamate + ATP = L-glutamyl 5-phosphate + ADP [RHEA:14877]
  Location: Cytoplasm
  Function: Catalyzes the transfer of a phosphate group to glutamate to form L-glutamate 5-phosphate.
  Evidence for the pathway: by sequence model
Step 2 of 2: Gamma-glutamyl phosphate reductase, gene proA (mma_2899), UniProt A6T242, EC 1.2.1.41
  L-glutamate 5-semialdehyde + phosphate + NADP(+) = L-glutamyl 5-phosphate + NADPH + H(+) [RHEA:19541]
  Location: Cytoplasm
  Function: Catalyzes the NADPH-dependent reduction of L-glutamate 5-phosphate into L-glutamate 5-semialdehyde and phosphate. The product spontaneously undergoes cyclization to form 1-pyrroline-5-carboxylate.
  Evidence for the pathway: by sequence model

Pathway: L-proline biosynthesis (amino-acid biosynthesis) in Janthinobacterium sp. (strain Marseille) (Minibacterium massiliensis).
